Automatic matches of the figure's words to Homo sapiens gene names (unchecked): TCF4, ZNF423, CTNNB1

Caption: Distinct mechanism of miR-210 in the regulation of mouse and cattle adipogenesis. The canonical Wnt signaling pathway is presented in the figure. Arrows indicate positive regulation, and bars indicate negative regulation.
Paper: A Novel Mechanism of bta-miR-210 in Bovine Early Intramuscular Adipogenesis. Ling Ren, et al. Genes (Basel). 2020 Jun;11(6):601. PMC7349823, F7
Pathway figure: Distinct mechanism of miR-210 in the regulation of mouse and cattle adipogenesis
